Pathway: glycerophospholipid metabolism
Organism: Escherichia coli (strain SMS-3-5 / SECEC)

Class: Membrane lipid metabolism

Member: Glycerol-3-phosphate dehydrogenase [NAD(P)+], gene gpsA (EcSMS35_3945), UniProt B1LK47, EC 1.1.1.94
  dihydroxyacetone phosphate + NADH + H(+) => sn-glycerol 3-phosphate + NAD(+) [RHEA:11092]
  dihydroxyacetone phosphate + NADPH + H(+) => sn-glycerol 3-phosphate + NADP(+) [RHEA:11096]
  Location: Cytoplasm
  Evidence for the pathway: by sequence model
